Neverland (Cholesterol 7-desaturase nvd, F7J188), Hemicentrotus pulcherrimus

Lipid metabolism enzyme curated in SwissLipids (SLP:000001123). Curated reactions: 1.

1. 1 O2 + 1 H+ + 1 cholesterol + 1 NADPH => 1 cholesta-5,7-dien-3beta-ol + 1 NADP+ + 2 H2O (RHEA:45025)